Comparative Transcriptome Profiling of an SV40-Transformed Human Fibroblast (MRC5CVI) and Its Untransformed Counterpart (MRC-5) in Response to UVB Irradiation
Comparative Transcriptome Profiling of an SV40-Transformed Human Fibroblast (MRC5CVI) and Its Untransformed Counterpart (MRC-5) in Response to UVB Irradiation. Cheng-Wei Chang, et al. PLoS One. 2013;8(9):e73311. PMC3760899, Figure 3

A literature search shows that the most discrepant genes are related to chromosome condensation, DNA repair, cell cycle arrest, and apoptosis (these studies are listed in ). The p53/CDKN1A/pRb pathway and BAX are included to help clarify the results.

Text mining of the figure suggests these Homo sapiens genes: MEN1, TSPYL5, NAT14, EIF1B, CDKN1A, GADD45A, AREG, BCL2L2, SPHK1, BAX, NCAPH, MT1F
